Causal activity model. Organism: Mus musculus.

1. activity of Gpatch2 [direct assay: PMID 36973252]
   occurs in: testis [PMID 36973252]

Gene products: Gpatch2

Model: Gpatch2 mouse PMID:36973252